5-deoxyribulose 1-phosphate aldolase
Rhea reaction RHEA:56940

Enzyme classification: EC 4.1.2.62, 5-deoxyribulose 1-phosphate aldolase
Equation: 5-(methylsulfanyl)-D-ribulose 1-phosphate = 2-(methylsulfanyl)acetaldehyde + dihydroxyacetone phosphate
Participants:
- 5-(methylsulfanyl)-D-ribulose 1-phosphate [S-methyl-5-thio-D-ribulose 1-phosphate(2−)]: CHEBI:58548; formula C6H11O7PS, charge -2; SMILES CSC[C@@H](O)[C@@H](O)C(=O)COP(=O)([O-])[O-]
- 2-(methylsulfanyl)acetaldehyde [(methylsulfanyl)acetaldehyde]: CHEBI:141184; formula C3H6OS, charge 0; SMILES CSCC=O
- dihydroxyacetone phosphate [glycerone phosphate(2−)]: CHEBI:57642; formula C3H5O6P, charge -2; SMILES O=C(CO)COP(=O)([O-])[O-]
Reaction SMILES (left to right): CSC[C@@H](O)[C@@H](O)C(=O)COP(=O)([O-])[O-]>>[H]C(=O)CSC.O=C(CO)COP(=O)([O-])[O-]
Status: approved, chemically balanced.
Cross-references: MetaCyc RXN-21318

Enzymes curated in Swiss-Prot (2 proteins, 2 organisms):
- Escherichia coli O45:K1 (strain S88 / ExPEC): ald2, 5-methylthioribulose-1-phosphate/5-deoxyribulose-1-phosphate aldolase (B7MMH7; physiological direction left-to-right; experimental; PMID:31950558)
- Rhodospirillum rubrum (strain ATCC 11170 / ATH 1.1.1 / DSM 467 / LMG 4362 / NCIMB 8255 / S1): ald2, 5-methylthioribulose-1-phosphate/5-deoxyribulose-1-phosphate aldolase (Q2RXI1; physiological direction left-to-right; experimental; PMID:29133429, PMID:31950558)

Literature: PMID:31950558, PMID:29133429
